Relations of Homo sapiens STAG2 in Comparative Toxicogenomics Database, through Pathway Commons
This database curates links between chemicals and genes. Its gene-to-gene pairs are inferred by rule, often only because both genes are linked to the same chemical, so the cited papers may not show a direct effect.

STAG2 has its expression controlled by CYP3A4 [PMID 33884520]; PIK3CA [PMID 20453058].
STAG2 has its state changed by AQP7 [PMID 11972053, 32406909]; AQP9 [PMID 11972053, 19341753, 32406909]; AS3MT [PMID 28537708, 32406909]; CTSL [PMID 23968587, 32406909]; GSTO1 [PMID 16930657, 32406909]; PNP [PMID 12928150, 19248796, 32406909]; SLCO1B1 [PMID 16479312, 32406909].
STAG2 is affected by (-)-epigallocatechin 3-gallate [PMID 22079256]; 2,4,6-tribromophenol [PMID 31675489]; 2,4-dibromophenyl 2,4,6-tribromophenyl ether [PMID 31675489]; 3,3',5,5'-tetrabromobisphenol A [PMID 31675489]; Copper [PMID 30911355]; FR900359 [PMID 37730182]; Selenium [PMID 19244175]; Vitamin E [PMID 19244175]; acrolein [PMID 32699268, 32845096]; acrylamide [PMID 32763439]; aflatoxin B1 [PMID 30157460]; alpha-pinene [PMID 32699268]; arsenite(3-) [PMID 32406909]; benzo[a]pyrene [PMID 22228805, 27901495, 30157460, 33411230]; benzo[a]pyrene diol epoxide I [PMID 19150397, 20018196]; benzo[e]pyrene [PMID 30157460]; bisphenol A [PMID 31601247, 37567409]; caffeine [PMID 35688186]; chelator [PMID 30911355]; clorgyline [PMID 19691856]; copper(II) sulfate [PMID 19549813]; coumarin [PMID 35688186]; decabromodiphenyl ether [PMID 31675489]; dicrotophos [PMID 28302478]; endosulfan [PMID 28161397, 30090376].
STAG2 is affected by fulvestrant [PMID 31601247]; methapyrilene [PMID 30157460]; ozone [PMID 32699268, 32845096]; paracetamol [PMID 21420995, 33387578]; perfluorooctane-1-sulfonic acid [PMID 27153767]; potassium chromate [PMID 22079256]; quercetin [PMID 23727915]; ribonucleotide; silicon dioxide [PMID 34973136]; thimerosal [PMID 27188386]; titanium dioxide [PMID 34973136]; valproic acid [PMID 23179753, 25979313, 27188386, 28001369]; volatile organic compound [PMID 32699268]; vorinostat [PMID 27188386]; zoledronic acid [PMID 28871336].
STAG2 is in a complex with G3BP1.